# 4A. Nerve growth factor IB-like receptors
Organism: Homo sapiens
Source: scConnect, family

Members (3):
NR4A1, NR4A2, NR4A3